# 4-Hydroxyisophthalate + Oxygen + NADH + H+ <=> 3,4-Dihydroxybenzoate + H2O + NAD+ + CO2
KEGG reaction R11197

Equation
4-Hydroxyisophthalate + Oxygen + NADH + H+ <=> 3,4-Dihydroxybenzoate + H2O + NAD+ + CO2

Compounds
H2O (C00001, H2O)
NAD+ (C00003, C21H28N7O14P2)
NADH (C00004, C21H29N7O14P2)
Oxygen (C00007, O2)
CO2 (C00011, CO2)
H+ (C00080, H)
3,4-Dihydroxybenzoate (C00230, C7H6O4)
4-Hydroxyisophthalate (C21168, C8H6O5)

Substrate-product pairs
3,4-Dihydroxybenzoate / 4-Hydroxyisophthalate (RC00389)

Pathways
Toluene degradation (map00623)
Microbial metabolism in diverse environments (map01120)

Enzymes
(EC 1.14.13.-)

Orthologs
4-hydroxyisophthalate hydroxylase (hipH, K20218)

Comment
4-hydroxyisophthalate hydroxylase
NADPH (see R11198)
